# LSM1-7-PAT1 complex
Organism: Saccharomyces cerevisiae S288C
Complex Portal accession: CPX-112
Assembly: heterooctamer

Lsm1-7-Pat1 is a complex conserved in all eukaryotes. It is an important part of cytoplasmic mRNA degradation. It preferentially binds oligo-adenylated (but not poly-A) mRNAs at their 3' end and promotes decapping at the 5' end thereby directing the mRNA for degradation through the 5' to 3' pathway. Lsm1-7-Pat1 complex might also be involved in protein-protein recognition in the nucleus in the context of the nuclear Lsm2-8 complex (CPX-44).

Gene Ontology: Lsm1-7-Pat1 complex (GO:1990726); mRNA 3'-UTR binding (GO:0003730); cytoplasmic mRNA processing body (GO:0000932); deadenylation-dependent decapping of nuclear-transcribed mRNA (GO:0000290)

Components:
PAT1 (Deadenylation-dependent mRNA-decapping factor PAT1, UniProt P25644), 1 copy
LSM2 (LSM complex subunit LSM2, UniProt P38203), 1 copy
LSM4 (LSM complex subunit LSM4, UniProt P40070), 1 copy
LSM5 (LSM complex subunit LSM5, UniProt P40089), 1 copy
LSM1 (LSM1-LSM7 complex subunit LSM1, UniProt P47017), 1 copy
LSM7 (LSM complex subunit LSM7, UniProt P53905), 1 copy
LSM3 (LSM complex subunit LSM3, UniProt P57743), 1 copy
LSM6 (LSM complex subunit LSM6, UniProt Q06406), 1 copy

Evidence: physical interaction evidence used in manual assertion (ECO:0000353); wwpdb:4C8Q
References: PMID 24139796, PMID 17513695, PMID 19279404